cxcl11.5 (ZFIN:ZDB-GENE-060526-77)
Organism: Danio rerio
Type: Gene Ontology causal activity model

Annotated activities:
- cxcl11.5 has chemoattractant activity [PMID 25573892]